# L-proline trans-4-hydroxylase
EC 1.14.11.57
Class: Oxidoreductases > Acting on paired donors, with incorporation or reduction of molecular oxygen > With 2-oxoglutarate as one donor, and incorporation of one atom of oxygen into each donor
Systematic name: L-proline,2-oxoglutarate:oxygen oxidoreductase (trans-4-hydroxylating)

Reaction:
L-proline + 2-oxoglutarate + O2 = trans-4-hydroxy-L-proline + succinate + CO2

Reactions in KEGG:
L-Proline + 2-Oxoglutarate + Oxygen <=> Hydroxyproline + Succinate + CO2 (R01252)

Substrates:
L-proline; 2-oxoglutarate; O2

Products:
trans-4-hydroxy-L-proline; succinate; CO2

Comment:
Requires Fe2+ and ascorbate. The enzyme, isolated from multiple bacterial species, only produces trans-4-hydroxy-L-proline (cf. EC 1.14.11.56, L-proline cis-4-hydroxylase).

Orthologs:
L-proline 4-hydroxylase (K21615)

History:
EC 1.14.11.57 created 2017

References:
Lawrence CC et al. Purification and initial characterization of proline 4-hydroxylase from Streptomyces griseoviridus P8648: a 2-oxoacid, ferrous-dependent dioxygenase involved in etamycin biosynthesis. Biochem J 313 ( Pt 1):185-91 (1996) PMID:8546682
Shibasaki T et al. Microbial proline 4-hydroxylase screening and gene cloning. Appl Environ Microbiol 65:4028-31 (1999) PMID:10473412
